A drug

Properties:
* Formula: (C5H6O10S2. 2Na)n

Efficacy:
* Anti-inflammatory

Diseases:
* Interstitial cystitis

The drug described above: Pentosan polysulfate sodium (USAN/INN)
KEGG drug D05428
Also called: Elmiron (TN)

Classification:
* Anatomical Therapeutic Chemical (ATC) classification > C CARDIOVASCULAR SYSTEM > C05 VASOPROTECTIVES > C05B ANTIVARICOSE THERAPY > C05BA Heparins or heparinoids for topical use > C05BA04 Pentosan polysulfate sodium
* Anatomical Therapeutic Chemical (ATC) classification > G GENITO URINARY SYSTEM AND SEX HORMONES > G04 UROLOGICALS > G04B UROLOGICALS > G04BX Other urologicals > G04BX15 Pentosan polysulfate sodium
* USP drug classification > Genitourinary Agents > Genitourinary Agents, Other > Pentosan Polysulfate
* New drug approvals in Europe [br08329.html] > European public assessment reports (EPAR) authorised medicine

Comment:
* n = 6 to 12
* Treatment of interstitial cystitis
* ATC code: C05BA04 G04BX15
* Product: D05428<US>

Cross-references:
* CAS: 140207-93-8
* PubChem: 47207099
